Anthocyanin biosynthesis: steps and enzymes across species

Class: Pigment biosynthesis. Curated in 30 organisms.

Members:
- Dihydroflavonol 4-reductase (EC 1.1.1.219, 1.1.1.234), 11 proteins: a (2R,3S,4S)-leucoanthocyanidin + NADP(+) = a (2R,3R)-dihydroflavonol + NADPH + H(+); (2S)-flavan-4-ol + NADP(+) = (2S)-flavanone + NADPH + H(+)
- Leucoanthocyanidin dioxygenase (EC 1.14.20.4), 6 proteins: a (2R,3S,4S)-leucoanthocyanidin + 2-oxoglutarate + O2 = a 4-H-anthocyanidin with a 3-hydroxy group + succinate + CO2 + 2 H2O
- Anthocyanidin 3-O-glucosyltransferase (EC 2.4.1.115), 6 proteins: an anthocyanidin + UDP-alpha-D-glucose + H(+) = an anthocyanidin 3-O-beta-D-glucoside + UDP
- Flavonoid 3',5'-hydroxylase (EC 1.14.14.81), 5 proteins: a 3',5'-unsubstituted flavanone + 2 reduced [NADPH--hemoprotein reductase] + 2 O2 = a 3',5'-dihydroxyflavanone + 2 oxidized [NADPH--hemoprotein reductase] + 2 H2O + 2 H(+); a 3',5'-unsubstituted flavanone + reduced [NADPH--hemoprotein reductase] + O2 = a 3'-hydroxy,5'-unsubstituted flavanone + oxidized [NADPH--hemoprotein reductase] + H2O + H(+); a 3'-hydroxy,5'-unsubstituted flavanone + reduced [NADPH--hemoprotein reductase] + O2 = a 3',5'-dihydroxyflavanone + oxidized [NADPH--hemoprotein reductase] + H2O + H(+); (2S)-naringenin + 2 reduced [NADPH--hemoprotein reductase] + 2 O2 = (2S)-dihydrotricetin + 2 oxidized [NADPH--hemoprotein reductase] + 2 H2O + 2 H(+); (2S)-naringenin + reduced [NADPH--hemoprotein reductase] + O2 = (S)-eriodictyol + oxidized [NADPH--hemoprotein reductase] + H2O + H(+); (S)-eriodictyol + reduced [NADPH--hemoprotein reductase] + O2 = (2S)-dihydrotricetin + oxidized [NADPH--hemoprotein reductase] + H2O + H(+); apigenin + reduced [NADPH--hemoprotein reductase] + O2 = luteolin + oxidized [NADPH--hemoprotein reductase] + H2O + H(+); luteolin + reduced [NADPH--hemoprotein reductase] + O2 = tricetin + oxidized [NADPH--hemoprotein reductase] + H2O + H(+); (2R,3R)-dihydrokaempferol + 2 reduced [NADPH--hemoprotein reductase] + 2 O2 = (2R,3R)-dihydromyricetin + 2 oxidized [NADPH--hemoprotein reductase] + 2 H2O + 2 H(+); (2R,3R)-dihydrokaempferol + reduced [NADPH--hemoprotein reductase] + O2 = (2R,3R)-dihydroquercetin + oxidized [NADPH--hemoprotein reductase] + H2O + H(+); (2R,3R)-dihydroquercetin + reduced [NADPH--hemoprotein reductase] + O2 = (2R,3R)-dihydromyricetin + oxidized [NADPH--hemoprotein reductase] + H2O + H(+); kaempferol + 2 reduced [NADPH--hemoprotein reductase] + 2 O2 = myricetin + 2 oxidized [NADPH--hemoprotein reductase] + 2 H2O + 2 H(+); kaempferol + reduced [NADPH--hemoprotein reductase] + O2 = quercetin + oxidized [NADPH--hemoprotein reductase] + H2O + H(+); quercetin + reduced [NADPH--hemoprotein reductase] + O2 = myricetin + oxidized [NADPH--hemoprotein reductase] + H2O + H(+)
- Anthocyanidin 3-O-glucoside 5-O-glucosyltransferase (EC 2.4.1.298), 2 proteins: an anthocyanidin 3-O-beta-D-glucoside + UDP-alpha-D-glucose = an anthocyanidin 3,5-di-O-beta-D-glucoside + UDP + 2 H(+)
- Leucoanthocyanidin dioxygenase 1 (EC 1.14.20.4), 2 proteins: a (2R,3S,4S)-leucoanthocyanidin + 2-oxoglutarate + O2 = a 4-H-anthocyanidin with a 3-hydroxy group + succinate + CO2 + 2 H2O
- Malvidin galactosylase UGT88C3 (EC 2.4.1.-), 2 proteins: malvidin + UDP-alpha-D-galactose = malvidin 3-O-beta-D-galactoside + UDP + H(+)
- Anthocyanidin 3-O-glucoside 2''-O-glucosyltransferase (EC 2.4.1.297), 2 proteins: an anthocyanidin 3-O-beta-D-glucoside + UDP-alpha-D-glucose = an anthocyanidin 3-O-sophoroside + UDP + 2 H(+)
- Anthocyanidin 3-O-glucosyltransferase 2 (EC 2.4.1.115), 2 proteins: an anthocyanidin + UDP-alpha-D-glucose + H(+) = an anthocyanidin 3-O-beta-D-glucoside + UDP; pelargonidin + UDP-alpha-D-glucose = pelargonidin 3-O-beta-D-glucoside + UDP; cyanidin + UDP-alpha-D-glucose = cyanidin 3-O-beta-D-glucoside + UDP + H(+)
- Anthocyanidin 3-O-glucoside 5-O-glucosyltransferase 1 (EC 2.4.1.298), 1 protein: an anthocyanidin 3-O-beta-D-glucoside + UDP-alpha-D-glucose = an anthocyanidin 3,5-di-O-beta-D-glucoside + UDP + 2 H(+)
- Anthocyanidin 3-O-glucoside 5-O-glucosyltransferase 2 (EC 2.4.1.298), 1 protein: an anthocyanidin 3-O-beta-D-glucoside + UDP-alpha-D-glucose = an anthocyanidin 3,5-di-O-beta-D-glucoside + UDP + 2 H(+)
- Anthocyanidin 3-O-glucoside 6''-O-acyltransferase (EC 2.3.1.215), 1 protein: an anthocyanidin 3-O-beta-D-glucoside + (E)-4-coumaroyl-CoA = an anthocyanidin 3-O-[6-O-(4-hydroxycinnamoyl)-beta-D-glucoside] + CoA + H(+)
- Malonyl-coenzyme:anthocyanin 5-O-glucoside-6'''-O-malonyltransferase (EC 2.3.1.172), 1 protein: pelargonidin 3-O-(6-O-[(E)-caffeoyl]-beta-D-glucoside) 5-O-beta-D-glucoside + malonyl-CoA = 4'''-demalonylsalvianin + CoA
- Pelargonidin 3-O-(6-caffeoylglucoside) 5-O-(6-O-malonylglucoside) 4'''-malonyltransferase (EC 2.3.1.214), 1 protein: 4'''-demalonylsalvianin + malonyl-CoA = salvianin + CoA
- Cyanidin 3-O-glucoside 5-O-glucosyltransferase (acyl-glucose) (EC 2.4.1.299), 1 protein: cyanidin 3-O-beta-D-glucoside + 1-O-(trans-sinapoyl)-beta-D-glucose = cyanidin 3,5-di-O-beta-D-glucoside + (E)-sinapate
- Cyanidin 3-O-glucoside 7-O-glucosyltransferase (acyl-glucose) (EC 2.4.1.300), 1 protein: 1-O-(4-hydroxy-3-methoxybenzoyl)-beta-D-glucose + cyanidin 3-O-beta-D-glucoside = cyanidin 3,7-di-O-beta-D-glucoside + vanillate
- Anthocyanidin 5,3-O-glucosyltransferase (EC 2.4.1.-), 1 protein
- Leucoanthocyanidin dioxygenase 2 (EC 1.14.20.4), 1 protein: a (2R,3S,4S)-leucoanthocyanidin + 2-oxoglutarate + O2 = a 4-H-anthocyanidin with a 3-hydroxy group + succinate + CO2 + 2 H2O
- Flavonoid 3',5'-hydroxylase 1 (EC 1.14.14.81), 1 protein: a 3',5'-unsubstituted flavanone + 2 reduced [NADPH--hemoprotein reductase] + 2 O2 = a 3',5'-dihydroxyflavanone + 2 oxidized [NADPH--hemoprotein reductase] + 2 H2O + 2 H(+); a 3',5'-unsubstituted flavanone + reduced [NADPH--hemoprotein reductase] + O2 = a 3'-hydroxy,5'-unsubstituted flavanone + oxidized [NADPH--hemoprotein reductase] + H2O + H(+); a 3'-hydroxy,5'-unsubstituted flavanone + reduced [NADPH--hemoprotein reductase] + O2 = a 3',5'-dihydroxyflavanone + oxidized [NADPH--hemoprotein reductase] + H2O + H(+); (2S)-naringenin + 2 reduced [NADPH--hemoprotein reductase] + 2 O2 = (2S)-dihydrotricetin + 2 oxidized [NADPH--hemoprotein reductase] + 2 H2O + 2 H(+); (2S)-naringenin + reduced [NADPH--hemoprotein reductase] + O2 = (S)-eriodictyol + oxidized [NADPH--hemoprotein reductase] + H2O + H(+); (S)-eriodictyol + reduced [NADPH--hemoprotein reductase] + O2 = (2S)-dihydrotricetin + oxidized [NADPH--hemoprotein reductase] + H2O + H(+); apigenin + reduced [NADPH--hemoprotein reductase] + O2 = luteolin + oxidized [NADPH--hemoprotein reductase] + H2O + H(+); luteolin + reduced [NADPH--hemoprotein reductase] + O2 = tricetin + oxidized [NADPH--hemoprotein reductase] + H2O + H(+); (2R,3R)-dihydrokaempferol + 2 reduced [NADPH--hemoprotein reductase] + 2 O2 = (2R,3R)-dihydromyricetin + 2 oxidized [NADPH--hemoprotein reductase] + 2 H2O + 2 H(+); (2R,3R)-dihydrokaempferol + reduced [NADPH--hemoprotein reductase] + O2 = (2R,3R)-dihydroquercetin + oxidized [NADPH--hemoprotein reductase] + H2O + H(+); (2R,3R)-dihydroquercetin + reduced [NADPH--hemoprotein reductase] + O2 = (2R,3R)-dihydromyricetin + oxidized [NADPH--hemoprotein reductase] + H2O + H(+); kaempferol + 2 reduced [NADPH--hemoprotein reductase] + 2 O2 = myricetin + 2 oxidized [NADPH--hemoprotein reductase] + 2 H2O + 2 H(+); kaempferol + reduced [NADPH--hemoprotein reductase] + O2 = quercetin + oxidized [NADPH--hemoprotein reductase] + H2O + H(+); quercetin + reduced [NADPH--hemoprotein reductase] + O2 = myricetin + oxidized [NADPH--hemoprotein reductase] + H2O + H(+)
- Flavonoid 3',5'-hydroxylase 2 (EC 1.14.14.81), 1 protein: a 3',5'-unsubstituted flavanone + 2 reduced [NADPH--hemoprotein reductase] + 2 O2 = a 3',5'-dihydroxyflavanone + 2 oxidized [NADPH--hemoprotein reductase] + 2 H2O + 2 H(+); a 3',5'-unsubstituted flavanone + reduced [NADPH--hemoprotein reductase] + O2 = a 3'-hydroxy,5'-unsubstituted flavanone + oxidized [NADPH--hemoprotein reductase] + H2O + H(+); a 3'-hydroxy,5'-unsubstituted flavanone + reduced [NADPH--hemoprotein reductase] + O2 = a 3',5'-dihydroxyflavanone + oxidized [NADPH--hemoprotein reductase] + H2O + H(+); (2S)-naringenin + 2 reduced [NADPH--hemoprotein reductase] + 2 O2 = (2S)-dihydrotricetin + 2 oxidized [NADPH--hemoprotein reductase] + 2 H2O + 2 H(+); (2S)-naringenin + reduced [NADPH--hemoprotein reductase] + O2 = (S)-eriodictyol + oxidized [NADPH--hemoprotein reductase] + H2O + H(+); (S)-eriodictyol + reduced [NADPH--hemoprotein reductase] + O2 = (2S)-dihydrotricetin + oxidized [NADPH--hemoprotein reductase] + H2O + H(+); apigenin + reduced [NADPH--hemoprotein reductase] + O2 = luteolin + oxidized [NADPH--hemoprotein reductase] + H2O + H(+); luteolin + reduced [NADPH--hemoprotein reductase] + O2 = tricetin + oxidized [NADPH--hemoprotein reductase] + H2O + H(+); (2R,3R)-dihydrokaempferol + 2 reduced [NADPH--hemoprotein reductase] + 2 O2 = (2R,3R)-dihydromyricetin + 2 oxidized [NADPH--hemoprotein reductase] + 2 H2O + 2 H(+); (2R,3R)-dihydrokaempferol + reduced [NADPH--hemoprotein reductase] + O2 = (2R,3R)-dihydroquercetin + oxidized [NADPH--hemoprotein reductase] + H2O + H(+); (2R,3R)-dihydroquercetin + reduced [NADPH--hemoprotein reductase] + O2 = (2R,3R)-dihydromyricetin + oxidized [NADPH--hemoprotein reductase] + H2O + H(+); kaempferol + 2 reduced [NADPH--hemoprotein reductase] + 2 O2 = myricetin + 2 oxidized [NADPH--hemoprotein reductase] + 2 H2O + 2 H(+); kaempferol + reduced [NADPH--hemoprotein reductase] + O2 = quercetin + oxidized [NADPH--hemoprotein reductase] + H2O + H(+); quercetin + reduced [NADPH--hemoprotein reductase] + O2 = myricetin + oxidized [NADPH--hemoprotein reductase] + H2O + H(+)
- Anthocyanidin-3-O-glucoside rhamnosyltransferase (EC 2.4.1.-), 1 protein
- UDP-glycosyltransferase 75C1 (EC 2.4.1.-), 1 protein: a 5-hydroxy anthocyanidin + UDP-alpha-D-glucose = an anthocyanin 5-O-beta-D-glucoside + UDP + H(+)
- Probable glutathione S-transferase BZ2 (EC 2.5.1.18), 1 protein: RX + glutathione = an S-substituted glutathione + a halide anion + H(+)
- Flavonoid 3',5'-methyltransferase (EC 2.1.1.267), 1 protein: S-adenosyl-L-methionine + a 3'-hydroxyflavonoid = S-adenosyl-L-homocysteine + a 3'-methoxyflavonoid.; S-adenosyl-L-methionine + a 5'-hydroxy-3'-methoxyflavonoid = S-adenosyl-L-homocysteine + a 3',5'-dimethoxyflavonoid.
- Anthocyanidin 3-O-glucosyltransferase UFGT (EC 2.4.1.115, 2.4.1.91), 1 protein: an anthocyanidin + UDP-alpha-D-glucose + H(+) = an anthocyanidin 3-O-beta-D-glucoside + UDP; cyanidin + UDP-alpha-D-glucose = cyanidin 3-O-beta-D-glucoside + UDP + H(+); delphinidin + UDP-alpha-D-glucose = delphinidin 3-O-beta-D-glucoside + UDP; peonidin + UDP-alpha-D-glucose = peonidin 3-O-beta-D-glucoside + UDP; pelargonidin + UDP-alpha-D-glucose = pelargonidin 3-O-beta-D-glucoside + UDP; malvidin + UDP-alpha-D-glucose = malvidin 3-O-beta-D-glucoside + UDP; a flavonol + UDP-alpha-D-glucose = a flavonol 3-O-beta-D-glucoside + UDP + H(+)
- Cyanidin 3-O-galactoside 2''-O-xylosyltransferase FGGT1 (EC 2.4.2.50), 1 protein: cyanidin 3-O-beta-D-galactoside + UDP-alpha-D-xylose = cyanidin 3-O-[beta-D-xylosyl-(1->2)-beta-D-galactoside] + UDP + H(+)
- Anthocyanidin 3-O-galactosyltransferase F3GT1 (EC 2.4.1.294), 1 protein: cyanidin + UDP-alpha-D-galactose = cyanidin 3-O-beta-D-galactoside + UDP + H(+)
- Anthocyanin synthase (EC 1.14.20.4), 1 protein: a (2R,3S,4S)-leucoanthocyanidin + 2-oxoglutarate + O2 = a 4-H-anthocyanidin with a 3-hydroxy group + succinate + CO2 + 2 H2O
- Anthocyanidin 3-O-galactosyltransferase 3GT1 (EC 2.4.1.115, 2.4.1.294), 1 protein: cyanidin + UDP-alpha-D-galactose = cyanidin 3-O-beta-D-galactoside + UDP + H(+); cyanidin + UDP-alpha-D-glucose = cyanidin 3-O-beta-D-glucoside + UDP + H(+); delphinidin + UDP-alpha-D-glucose = delphinidin 3-O-beta-D-glucoside + UDP; malvidin + UDP-alpha-D-glucose = malvidin 3-O-beta-D-glucoside + UDP; delphinidin + UDP-alpha-D-galactose = delphinidin 3-O-beta-D-galactoside + UDP + H(+); pelargonidin + UDP-alpha-D-galactose = pelargonidin 3-O-beta-D-galactoside betaine + UDP; peonidin + UDP-alpha-D-galactose = peonidin 3-O-beta-D-galactoside + UDP; malvidin + UDP-alpha-D-galactose = malvidin 3-O-beta-D-galactoside + UDP + H(+); petunidin + UDP-alpha-D-galactose = petunidin 3-O-beta-D-galactoside + UDP; an anthocyanidin + UDP-alpha-D-glucose + H(+) = an anthocyanidin 3-O-beta-D-glucoside + UDP; an anthocyanidin + UDP-alpha-D-galactose = an anthocyanidin 3-O-beta-D-galactoside + UDP
- Anthocyanidin 3-O-galactosyltransferase 3GT6 (EC 2.4.1.115, 2.4.1.294), 1 protein: cyanidin + UDP-alpha-D-galactose = cyanidin 3-O-beta-D-galactoside + UDP + H(+); cyanidin + UDP-alpha-D-glucose = cyanidin 3-O-beta-D-glucoside + UDP + H(+); delphinidin + UDP-alpha-D-glucose = delphinidin 3-O-beta-D-glucoside + UDP; peonidin + UDP-alpha-D-glucose = peonidin 3-O-beta-D-glucoside + UDP; pelargonidin + UDP-alpha-D-glucose = pelargonidin 3-O-beta-D-glucoside + UDP; delphinidin + UDP-alpha-D-galactose = delphinidin 3-O-beta-D-galactoside + UDP + H(+); pelargonidin + UDP-alpha-D-galactose = pelargonidin 3-O-beta-D-galactoside betaine + UDP; peonidin + UDP-alpha-D-galactose = peonidin 3-O-beta-D-galactoside + UDP; petunidin + UDP-alpha-D-galactose = petunidin 3-O-beta-D-galactoside + UDP; petunidin + UDP-alpha-D-glucose = petunidin 3-O-beta-D-glucoside + UDP; an anthocyanidin + UDP-alpha-D-glucose + H(+) = an anthocyanidin 3-O-beta-D-glucoside + UDP; an anthocyanidin + UDP-alpha-D-galactose = an anthocyanidin 3-O-beta-D-galactoside + UDP
- Cyanidin 3-O-rutinoside 5-O-glucosyltransferase (EC 2.4.1.116), 1 protein: cyanidin 3-O-rutinoside + UDP-alpha-D-glucose = cyanidin 3-O-rutinoside 5-O-beta-D-glucoside + UDP + H(+)
- Anthocyanidin 3-O-glucosyltransferase 1 (EC 2.4.1.115, 2.4.1.91), 1 protein: an anthocyanidin + UDP-alpha-D-glucose + H(+) = an anthocyanidin 3-O-beta-D-glucoside + UDP; cyanidin + UDP-alpha-D-glucose = cyanidin 3-O-beta-D-glucoside + UDP + H(+); pelargonidin + UDP-alpha-D-glucose = pelargonidin 3-O-beta-D-glucoside + UDP; peonidin + UDP-alpha-D-glucose = peonidin 3-O-beta-D-glucoside + UDP; delphinidin + UDP-alpha-D-glucose = delphinidin 3-O-beta-D-glucoside + UDP; a flavonol + UDP-alpha-D-glucose = a flavonol 3-O-beta-D-glucoside + UDP + H(+)
- Anthocyanidin 3-O-glucosyltransferase 1 (EC 2.4.1.115), 1 protein: an anthocyanidin + UDP-alpha-D-glucose + H(+) = an anthocyanidin 3-O-beta-D-glucoside + UDP
- Anthocyanidin 3-O-glucosyltransferase 4 (EC 2.4.1.115), 1 protein: an anthocyanidin + UDP-alpha-D-glucose + H(+) = an anthocyanidin 3-O-beta-D-glucoside + UDP
- Anthocyanidin 3-O-glucosyltransferase 5 (EC 2.4.1.115), 1 protein: an anthocyanidin + UDP-alpha-D-glucose + H(+) = an anthocyanidin 3-O-beta-D-glucoside + UDP
- Anthocyanidin 3-O-glucosyltransferase 6 (EC 2.4.1.115), 1 protein: an anthocyanidin + UDP-alpha-D-glucose + H(+) = an anthocyanidin 3-O-beta-D-glucoside + UDP
- Anthocyanidin 3-O-glucosyltransferase 7 (EC 2.4.1.115), 1 protein: an anthocyanidin + UDP-alpha-D-glucose + H(+) = an anthocyanidin 3-O-beta-D-glucoside + UDP
